MNXR114097: (R)-3,5-bisphosphomevalonate carboxy-lyase (isopentenyl-phosphate-forming)

Reaction: isopentenyl phosphate (MNXM11919) + CO2 (MNXM13) + phosphate (MNXM9) = (R)-3,5-bisphosphomevalonate (MNXM12266) + H(+) (MNXM1)
Mass and charge balanced.
Compounds:
- isopentenyl phosphate (MNXM11919; chebi:65078), C5H9O4P, charge -2, SMILES C=C(C)CCOP(=O)([O-])[O-]
- CO2 (MNXM13; chebi:16526), CO2, charge 0, SMILES O=C=O
- phosphate (MNXM9; chebi:43474), HO4P, charge -2, SMILES [H]OP(=O)([O-])[O-]
- (R)-3,5-bisphosphomevalonate (MNXM12266; chebi:82774), C6H9O10P2, charge -5, SMILES C[C@@](CCOP(=O)([O-])[O-])(CC(=O)[O-])OP(=O)([O-])[O-]
- H(+) (MNXM1; mnx:PROTON), H, charge 1, SMILES [H+]
EC numbers: 4.1.1.110 (bisphosphomevalonate decarboxylase)

The same reaction in each source database:
- KEGG R10781 ((R)-3,5-bisphosphomevalonate carboxy-lyase (isopentenyl-phosphate-forming)): (R)-Mevalonate 3,5-bisphosphate <=> Isopentenyl phosphate + CO2 + Orthophosphate
- MetaCyc RXN-15649: (R)-3,5-bisphosphomevalonate + H+ => 3-methylbut-3-en-1-yl phosphate + CO2 + phosphate
- Rhea 56500: (R)-3,5-bisphosphomevalonate + H(+) = isopentenyl phosphate + CO2 + phosphate
- ModelSEED rxn41263: H+ + 3,5-diphosphomevalonate = Phosphate + CO2 + Isopentenyl phosphate
